Olfr411 (MGI:MGI:3030245)
GO-CAM causal activity model. Organism: Mus musculus.

Annotated activities:
- Or3a1d acts causally upstream of or within sensory perception of smell [PMID 14611657]
- Or3a1d acts causally upstream of or within G protein-coupled receptor signaling pathway [PMID 14611657]
- Or3a1d has olfactory receptor activity [PMID 14611657]
Other statements:
- Or3a1d (located in membrane) [PMID 14611657]